Reaction: H(+) [side 1] + ADP [side 1] + Phosphatidylethanolamine (ditetradecanoyl, n-C14:0) [side 2] + phosphate [side 1] = ATP [side 1] + Phosphatidylethanolamine (ditetradecanoyl, n-C14:0) [side 1] + H2O [side 1]
Mass and charge balanced. Transport between compartments.
Compounds:
- H(+) (MNXM1; mnx:PROTON), H, charge 1, SMILES [H+]
- ADP (MNXM40333; chebi:456216), C10H12N5O10P2, charge -3, SMILES NC1=NC=NC2=C1N=CN2[C@@H]1O[C@H](COP(=O)([O-])OP(=O)([O-])[O-])[C@@H](O)[C@H]1O
- Phosphatidylethanolamine (ditetradecanoyl, n-C14:0) (MNXM733473; biggM:pe140), C33H66NO8P, charge 0, SMILES CCCCCCCCCCCCCC(=O)OCC(COP(=O)([O-])OCC[NH3+])OC(=O)CCCCCCCCCCCCC
- phosphate (MNXM9; chebi:43474), HO4P, charge -2, SMILES [H]OP(=O)([O-])[O-]
- ATP (MNXM3; chebi:30616), C10H12N5O13P3, charge -4, SMILES NC1=NC=NC2=C1N=CN2[C@@H]1O[C@H](COP(=O)([O-])OP(=O)([O-])OP(=O)([O-])[O-])[C@@H](O)[C@H]1O
- H2O (WATER; mnx:WATER), H2O, charge 0, SMILES [H]O[H]

The same reaction in each source database:
- BiGG: ADP C10H12N5O10P2 [cytosol] + H+ [cytosol] + Phosphate [cytosol] + Phosphatidylethanolamine (ditetradecanoyl, n-C14:0) [periplasm] = ATP C10H12N5O13P3 [cytosol] + H2O H2O [cytosol] + Phosphatidylethanolamine (ditetradecanoyl, n-C14:0) [cytosol]

Names: Phosphatidylethanolamine transport via ABC system (n-C14:0, periplasm)

Source identifiers: BiGG PE140abcpp
MetaNetX MNXR102442
